A compound

[Properties]
- Formula: C6H11NO4
- Exact mass: 161.0688
- Mol weight: 161.16

[Reactions]
- 4-Methylene-2-oxoglutarate + Ammonia <=> this compound + H2O (R05079)

[Pathways]
- C5-Branched dibasic acid metabolism (map00660)

The compound described above: 4-Methyl-L-glutamate
KEGG compound C06234

[Cross-references]
- CAS: 14561-55-8
- PubChem: 8476
- ChEBI: 20440
- NIKKAJI: J39.919A
